Menaquinone biosynthesis in Akkermansia muciniphila (strain ATCC BAA-835 / DSM 22959 / JCM 33894 / BCRC 81048 / CCUG 64013 / CIP 107961 / Muc)

Class: Quinol/quinone metabolism

Member: 2-succinyl-5-enolpyruvyl-6-hydroxy-3-cyclohexene-1-carboxylate synthase, gene menD (Amuc_2104), UniProt B2UPN5, EC 2.2.1.9
  isochorismate + 2-oxoglutarate + H(+) = 5-enolpyruvoyl-6-hydroxy-2-succinyl-cyclohex-3-ene-1-carboxylate + CO2 [RHEA:25593]
  Cofactors: Mg(2+), Mn(2+), thiamine diphosphate
  Evidence for the pathway: by sequence model
